# Phytochemicals Used as Drugs
KEGG BRITE hierarchy br08306

Phenylpropanoids and related compounds:
Monolignols
Lignans
  Lignans
    D00125  Etoposide (JP15/USP/INN)
    D02698  Teniposide (USAN/INN)
    D05529  Podofilox (USAN)
  Neolignans
  Norlignans
  Sesquilignans and dilignans
Coumarins
  D00139  Methoxsalen (JP15/USP)
  D00170  Hymecromone (JP15/USAN/INN)
  D00564  Warfarin sodium (USP)
  D01034  Trioxysalen (JAN/INN); Trioxsalen (USP)
  D01209  Novobiocin sodium (JAN/USP)
  D01280  Warfarin potassium (JP15)
  D01492  Bucumolol hydrochloride (JP15)
  D01812  Carbocromen hydrochloride (JAN); Chromonar hydrochloride (USAN)
  D02333  Coumermycin (USAN)
  D02924  Amotosalen hydrochloride (USAN)
  D03599  Coumermycin sodium (USAN)
  D03798  Dicumarol (USAN); Dicoumarol (INN)
  D03977  Elsamitrucin (USAN/INN)
  D04697  Esculoside (JAN)
  D05280  Oxamarin hydrochloride (USAN)
  D05965  Sulmarin (USAN/INN)
  D07064  Acenocoumarol (INN)
  D07131  Ethyl biscoumacetate (INN)
  D07134  Flocoumafen (JAN)
  D07137  Tioclomarol (INN)
  D07139  Cloricromen (INN)
  D07521  Bergapten
  D07619  Carbocromen (INN)
  D07736  Cloricromen hydrohloride
  D07750  Coumafos (INN)
  D07751  Coumarin (DCF)
Flavonoids
  Flavonoids
    Chalcones, Dihydrochalcone, aurone and auronols
      Chalcones
        D01956  Sofalcone (JAN)
      Dihydrochalcones
        D00640  Propafenone hydrochloride (JAN/USP)
        D01440  Etafenone hydrochloride (JAN)
        D07922  Etafenone (INN)
      Aurones
      Auronols
    Flavanones
      D01038  Hesperidin (JAN)
    Flavones
      D00190  Rutin hydrate (JAN); Rutoside (INN)
      D00718  Flavoxate hydrochloride (JP15/USAN)
      D01135  Efloxate (JAN/INN)
      D01288  Dimefline hydrochloride (JAN/USAN)
      D02880  Alvocidib (USAN/INN)
      D04188  Flavodilol maleate (USAN)
      D07179  Monoxerutin (INN)
      D07180  Troxerutin (INN)
      D07847  Dimefline (INN)
      D07858  Diosmin (INN)
    Dihyroflavonols
    Flavonols
      D00190  Rutin hydrate (JAN); Rutoside (INN)
      D07179  Monoxerutin (INN)
      D07180  Troxerutin (INN)
    Flavans
      Flavans
      Flavan 3-ols
        D00200  Cianidanol (JAN)
      Flavan 4-ols
      Flavan 3,4-diols
    Anthocyanidins and anthocyanins
  Isoflavonoids
    Isoflavanes
    Isoflavanones
    Isoflavones
      D01338  Ipriflavone (JAN/INN)
    3-Arylcoumarins
    Coumaranochromones
    Pterocarpanes
    Coumestanes
    Rotenones
    2-Arylbenzofurans
      D05801  Saprisartan potassium (USAN)
    alpha-Methyldeoxybenzoin
  Neoflavonoids
  Biflavonoids and polyflavonoids
  Proanthocyanidins (Condensed tannins)
Stilbenoids
  Stilbenes
    D00269  Chlorotrianisene (INN)
    D00577  Diethylstilbestrol (USP/INN)
    D00946  Fosfestrol (JP15/INN); Diethylstilbestrol diphosphate (USP)
    D00962  Clomifene citrate (JP15); Clomiphene citrate (USP)
    D00966  Tamoxifen citrate (JAN/USP)
    D00967  Toremifene citrate (JAN/USAN)
    D01853  Miproxifene phosphate (JAN)
    D02584  Aliconazole (INN)
    D03894  Doretinel (USAN/INN)
    D03911  Droloxifene (USAN/INN)
    D03912  Droloxifene citrate (USAN)
    D04002  Enofelast (USAN/INN)
    D04076  Etarotene (USAN)
    D04496  Idoxifene (USAN/INN)
    D05192  Nitromifene citrate (USAN)
    D05927  Stilonium iodide (USAN/INN)
    D05973  Sumarotene (USAN/INN)
    D06551  Afimoxifene (USAN/INN)
    D07726  Clomifene (INN)
    D07826  Diethylstilbestrol diphosphate tetrasodium salt
  Bibenzyls
    D01624  Sarpogrelate hydrochloride (JAN)
    D01641  Hexestrol (JAN/INN)
  Phenanthrenes
  Dihydrophenanthrenes
  Miscellaneous stilbenoids
  Stilbenoid dimers, stilbenoid oligomers and bis(bibenzyl)s
Hydrolysable tannins (Galloyl and hexahydroxydiphenic ester and their derivatives)
  Galloyl esters (Gallotannins)
  Hexahydroxydiphenic esters (Ellagitannins)
  Miscellaneous galloyl derivatives
Styrylpyrones

Polyketides:
Quinones
  Anthraquinones
    Anthrone type
      D00233  Anthralin (USP); Dithranol (INN)
      D02171  Sennoside (JAN); Sennosides (USP)
    Anthraquinone type
      D02166  Mitoxantrone hydrochloride (JAN/USP)
      D02894  Ametantrone acetate (USAN)
      D07107  Dantron (INN)
  gamma-Pyrones
    Monocyclic gamma-pyrones
    Chromones
      D00526  Sodium cromoglicate (JP15); Cromolyn sodium (USP)
      D01146  Iguratimod (JAN/INN)
      D02589  Cromoglicate lisetil (INN)
      D05645  Proxicromil (USAN/INN)
      D06151  Timefurone (USAN/INN)
      D07695  Chromocarb (INN)
      D07696  Chromocarb diethylamine
      D07753  Cromoglicic acid (INN)
    Naphthopyrones
      D06170  Tixanox (USAN/INN)
      D06332  Xanoxate sodium (USAN)
      D07410  Mepixanox (INN)

Terpenoids:
Hemiterpenoids (C5)
Monoterpenoids (C10)
  D00064  l-Menthol (JP15)
  D00098  dl-Camphor (JP15)
  D00194  d-Limonene (JAN)
  D01039  Thymol (JP15/NF)
  D04016  Camphor - sodium salicylate mixt
  D04115  Eucalyptol (USAN)
  D04761  d-Camphor - ethanol mixt
  D04811  Sulfur and camphor (JP15)
  D04840  Phenol - camphor (JP15)
  D04849  dl-Menthol (JP15)
  D04850  Phenol - thymol - dl-menthol mixt
  D04876  Hinokitiol
  D05357  Parachlorophenol, camphorated (USAN)
  D06392  d-Camphor (JP15)
  D05443  Permethrin (USAN/INN)
  D07368  Tetramethrin (INN)
  D07763  Cypermethrin (BAN)
Sesquiterpenoids (C15)
  D00154  alpha-Santonin
  D01037  1,4-Dimethyl-7-isopropylazulene (JAN)
  D02481  Artemisinin (INN)
Diterpenoids (C20)
  D00491  Paclitaxel (JAN/USP/INN)
  D03584  Colforsin (USAN/INN)
Sesterterpenoids (C25)
Triterpenoids (C30) and related compounds
  D00156  Glycyrrhetinic acid (JAN)
  D00157  Glycyrrhizin (JAN)
  D00112  G-Strophanthin (JAN)
  D00297  Digitoxin (JP15/USP/INN)
  D00298  Digoxin (JP15/USP)
  D00173  Evodia fruit (JP15)
  Sterols and steroids
    D00051  Androstenedione (JAN)
    D00067  Estrone (JAN/USP/INN)
    D00075  Testosterone (JAN/USP)
Tetraterpenoids (C40)
  Carotenoids
    D01030  Saffron (JP15)
    D01031  Helenien (JAN)
    D03101  beta Carotene (USP)
Polyterpenoids
  D04404  Gutta percha (USP)

Alkaloids:
Alkaloids derived from ornithine
  Tropane alkaloids
    D00110  Cocaine (USP)
    D00113  Atropine (USP)
    D00138  Scopolamine (INN)
    D00147  Hyoscyamine (USP)
    D00232  Methyloctatropine bromide (JAN); Anisotropine methylbromide (USAN); Octatropine methylbromide (INN)
    D00715  Hyoscine methobromide (INN)
    D00719  Hyoscyamine sulfate (USP)
    D00778  Benztropine mesilate (JAN); Benztropine mesylate (USP)
    D01004  Homatropine hydrobromide (JP15/USP)
    D01077  Atropine methonitrate (JAN/INN); Methylatropine nitrate (USAN)
    D01103  Trospium chloride (JAN/USAN/INN)
    D01451  Scopolamine butylbromide (JP15)
    D01491  Butropium bromide (JP15/INN)
    D01648  Hyoscyamine methylbromide (JAN)
    D01929  Tiotropium bromide hydrate (JAN)
    D01946  Oxitropium bromide (JAN/INN)
    D01976  N-Methylscopolamine methylsulfate (JAN)
    D02041  Tropisetron hydrochloride (JAN)
    D02069  Atropine sulfate (JP15/USP)
    D02070  Homatropine methylbromide (USP)
    D02071  Scopolamine hydrobromide (JP15/USP)
    D02128  Difenoxin-atropine
    D02130  Tropisetron (INN)
    D02182  Cocaine hydrochloride (JP15/USP)
    D02212  Ipratropium bromide hydrate (JP15); Ipratropium bromide (USAN)
    D02417  Flutropium bromide (JAN)
    D03073  Bemesetron (USAN/INN)
    D03153  Brasofensine maleate (USAN)
    D03814  Atropine methylbromide (JAN)
    D04087  Ethybenztropine (USAN); Etybenzatropine (INN)
    D04479  Hyoscyamine hydrobromide (USP)
    D04581  Iometopane I 123 (USAN); Iometopane (123I) (INN)
    D04642  Itasetron (USAN/INN)
    D05050  Mirisetron maleate (USAN)
    D05720  Retapamulin (USAN/INN)
    D06061  Tematropium methylsulfate (USAN); Tematropium metilsulfate (INN)
    D06253  Tropanserin hydrochloride (USAN)
    D06358  Zatosetron maleate (USAN)
    D06670  Maraviroc (INN)
    D07099  Cimetropium bromide (INN)
    D07404  Deptropine (INN)
    D07511  Benzatropine (INN)
    D07790  Deptropine citrate
  Pyrrolizidine alkaloids
    D01338  Ipriflavone (JAN/INN)
Alkaloids derived from lysine
  Piperidine alkaloids
    D02202  Lobeline hydrochloride (JAN)
    D02364  Lobeline (INN)
  Quinolizidine alkaloids
    D01041  Sparteine (INN)
    D02239  Sparteine sulfate (JAN/USAN)
    D07770  Cytisine
  Indolizidine alkaloids
    D06227  Tridolgosir hydrochloride (USAN)
Alkaloids derived from nicotinic acid
  Pyridine alkaloids
    D00036  Nicotinamide (JP15/INN); Niacinamide (USP)
    D00049  Nicotinic acid (JP15/INN); Niacin (USP)
    D01419  Benzyl nicotinate (JAN)
    D01530  Tocopherol nicotinate (JP15)
    D01677  beta-Butoxyethyl nicotinate (JAN); Nicoboxil (INN)
    D01813  Inositol hexanicotinate (JAN); Inositol niacinate (USAN); Inositol nicotinate (INN)
    D03031  1-(4-Methylphenyl)ethyl nicotinate (JAN)
    D03365  Nicotine (USP)
    D04991  Methyl nicotinate (USAN)
    D05156  Nicotine bitartrate (USAN)
    D05157  Nicotine polacrilex (USAN)
    D06334  Xanthinol niacinate (USAN)
    D07797  Dexamethasone isonicotinate
    D08051  Hydroxymethylnicotinamide
    D08274  Ethyl nicotinate
    D08287  Norfloxacin nicotinate
Alkaloids derived from tyrosine
  Isoquinoline alkaloids
    D00633  Dopamine hydrochloride (JP15/USP)
    D02690  Colestyramine (JAN/INN); Cholestyramine resin (USP)
    D05294  Oxidopamine (USAN/INN)
    D07870  Dopamine (INN)
    D00759  Cisatracurium besylate (USAN); Cisatracurium besilate (INN)
    D00760  Doxacurium chloride (USAN/INN)
    D00761  Metocurine iodide (USAN)
    D00763  Mivacurium chloride (USAN/INN)
    D00758  Atracurium besylate (USP); Atracurium besilate (INN)
    D00759  Cisatracurium besylate (USAN); Cisatracurium besilate (INN)
    D01035  Cepharanthine (JAN)
    D01978  Trimetoquinol hydrochloride
    D02207  Tubocurarine chloride (JP15/USP)
    D04303  Gantacurium chloride (USAN/INN)
    D05037  Trimetoquinol hydrochloride (JP15)
    D06199  Trabectedin (USAN/INN)
    D02218  Papaverine hydrochloride (JP15/USP)
    D07089  Moxaverine (INN)
    D07425  Papaverine (BAN)
    D07439  Papaverine sulfate
    D07926  Ethaverine (INN)
    D07927  Ethaverine hydrochloride
    D02004  Apomorphine hydrochloride (USP)
    D07460  Apomorphine (BAN)
    D00092  Coptis rhizome (JP15)
    D01250  Berberine chloride (JP15)
    D03293  Berberine sulfate hydrate (JAN)
    D01036  Noscapine (JP15/USP/INN)
    D02172  Noscapine hydrochloride (JP15)
    D07405  Tritoqualine (INN)
    D05799  Sanguinarium chloride (USAN/INN)
    D00195  Codeine (USP)
    D00842  Morphine sulfate hydrate (JAN); Morphine sulfate (USP)
    D01481  Dihydrocodeine phosphate (JP15)
    D02101  Codeine phosphate (JP15/USP)
    D02205  Ethylmorphine hydrochloride (JP15)
    D02271  Morphine hydrochloride (JP15)
    D03580  Codeine sulfate (USP)
    D03825  Dihydrocodeine bitartrate (USP)
    D07285  Nicomorphine (INN)
    D07286  Heroin
    D07557  O-Acetyldihydrocodeine hydrochloride
    D07740  Codeine hydrochloride
    D07810  Diacetylmorphine hydrochloride
    D07831  Dihydrocodeine (INN)
    D07832  Dihydrocodeine thiocyanate
    D07929  Ethylmorphine (BAN)
    D08233  Morphine (BAN)
    D08234  Morphine tartrate
    D08273  Nicomorphine hydrochloride
    D00761  Metocurine iodide (USAN)
    D07272  Dimethyltubocurarine (BAN)
    D02207  Tubocurarine chloride (JP15/USP)
    D08655  Tubocurarine chloride (INN)
    D00570  Colchicine (JP15/USP)
    D00828  Dehydroemetine (INN)
    D03985  Emetine hydrochloride (USP)
Alkaloids derived from tryptophan and anthranillic acid
  Indole alkaloids
    D04092  Etryptamine acetate (USAN)
    D08170  Melatonin
    D00680  Methylergometrine maleate (JP15); Methylergonovine maleate (USP)
    D01163  Ergometrine maleate (JP15); Ergonovine maleate (USP)
    D02268  Dihydroergotoxine mesilate (JP15); Ergoloid mesylates (USP)
    D07833  Dihydroergocristine mesilate (BAN)
    D07834  Dihydroergocristine (BAN)
    D00197  Reserpine (JP15/USP/INN)
    D00198  Rescinnamine (JAN/INN)
    D06671  Yohimbine hydrochloride (USP)
    D08685  Yohimbine (DCF)
    D00199  Ajmaline (JP15)
    D01068  Vinblastine sulfate (JP15/USP)
    D02197  Vincristine sulfate (JP15/USP)
    D06307  Vinleurosine sulfate (USAN)
    D08675  Vinblastine (INN)
    D08679  Vincristine (INN)
    D01656  Brovincamine fumarate (JAN)
    D07545  Brovincamine (INN)
    D08470  Ajmalicine
    D08677  Vincamine (INN)
    D08678  Vincamine hydrochloride
  Quinoline alkaloids
    D00642  Quinidine gluconate (USP)
    D00643  Quinidine polygalacturonate
    D01061  Irinotecan hydrochloride hydrate (JAN); Irinotecan hydrochloride (USAN)
    D01663  Quinine ethylcarbonate (JP15)
    D02261  Quinine hydrochloride (JP15)
    D02262  Quinine sulfate (JP15/USP)
    D02272  Quinidine sulfate (JP15/USP)
    D05681  Quinine ascorbate (USAN)
    D08048  Hydroquinidine
    D08049  Hydroquinidine hydrochloride
    D08086  Irinotecan (INN)
    D08265  Hydroquinine hydrobromide
    D08267  Hydroquinine
    D08458  Quinidine (BAN)
    D08459  Quinidine phenylethylbarbiturate
    D08460  Quinine (BAN)
    D08461  Quinine dihydrochloride
  Pyrroloindole alkaloids
    D00196  Physostigmine (USP)
    D02418  Physostigmine salicylate (JAN/USP)
    D03826  Physostigmine sulfate (USP)
  Quinazoline alkaloids
  Acridone alkaloids
Alkaloids derived from histidine
  Imidazole alkaloids
    D00525  Pilocarpine (JAN/USP)
    D02200  Pilocarpine hydrochloride (JP15/USP)
    D05478  Pilocarpine nitrate (USP)
    D08376  Pilocarpine borate
Alkaloids derived by amination reactions
  Acetate derived alkaloids
  Phenylalanine derived alkaloids
    D00124  Ephedrine (USP)
    D00485  Pseudoephedrine hydrochloride (USP)
    D01386  Ephedrine hydrochloride (JP15/USP)
    D01952  L-Methylephedrine hydrochloride (JAN)
    D02109  dl-Methylephedrine hydrochloride (JP15)
    D04018  Ephedrine sulfate (USP)
    D05649  Pseudoephedrine sulfate (USP)
    D07627  Cathine (INN)
    D07628  Cathine hydrochloride
    D08206  Methylephedrine (BAN)
    D08449  Pseudoephedrine (INN)
  Terpenoid alkaloids
  Steroidal alkaloids
    D00143  Pregnenolone (JAN/INN)
    D05604  Pregnenolone succinate (USAN)
Others
  Indole derivatives
  Purine alkaloids
    D00227  Aminophylline (USP/INN)
    D00371  Theophylline (JP15)
    D00528  Anhydrous caffeine (JP15); Caffeine (USP)
    D01453  Caffeine (JP15)
    D01712  Theophylline sodium acetate (JAN)
    D02409  Caffeine and sodium benzoate (JP15)
    D02017  Choline theophylline (JAN); Oxtriphylline (USP); Choline theophyllinate (INN)
    D06103  Theophylline (USP)
    D06104  Theophylline sodium glycinate (USP)
    D07603  Caffeine citrate (USP)
    D08184  Mepyramine theophyllineacetate
